Possible Mus musculus genes, matched automatically to the figure's text: Ctnnb1, dp, Dkk1

Paper: PMC5583695
Pathway figure: Development of T cells from stem cells in mice and humans
